3-methyl-2-oxobutanoate dehydrogenase (2-methylpropanoyl-transferring)
EC 1.2.4.4
Class: Oxidoreductases > Acting on the aldehyde or oxo group of donors > With a disulfide as acceptor
Systematic name: 3-methyl-2-oxobutanoate:[dihydrolipoyllysine-residue (2-methylpropanoyl)transferase]-lipoyllysine 2-oxidoreductase (decarboxylating, acceptor-2-methylpropanoylating)
Also called: 2-oxoisocaproate dehydrogenase; 2-oxoisovalerate (lipoate) dehydrogenase; 3-methyl-2-oxobutanoate dehydrogenase (lipoamide); 3-methyl-2-oxobutanoate:lipoamide oxidoreductase (decarboxylating and acceptor-2-methylpropanoylating); alpha-keto-alpha-methylvalerate dehydrogenase; alpha-ketoisocaproate dehydrogenase; alpha-ketoisocaproic dehydrogenase; alpha-ketoisocaproic-alpha-keto-alpha-methylvaleric dehydrogenase; alpha-ketoisovalerate dehydrogenase; alpha-oxoisocaproate dehydrogenase; BCKDH (ambiguous); BCOAD; branched chain keto acid dehydrogenase; branched-chain (-2-oxoacid) dehydrogenase (BCD); branched-chain 2-keto acid dehydrogenase; branched-chain 2-oxo acid dehydrogenase; branched-chain alpha-keto acid dehydrogenase; branched-chain alpha-oxo acid dehydrogenase; branched-chain keto acid dehydrogenase; branched-chain ketoacid dehydrogenase; dehydrogenase, 2-oxoisovalerate (lipoate); dehydrogenase, branched chain alpha-keto acid

Reaction
- 3-methyl-2-oxobutanoate + [dihydrolipoyllysine-residue (2-methylpropanoyl)transferase] lipoyllysine = [dihydrolipoyllysine-residue (2-methylpropanoyl)transferase] S-(2-methylpropanoyl)dihydrolipoyllysine + CO2

Reactions in KEGG
- 4-Methyl-2-oxopentanoate + Enzyme N6-(lipoyl)lysine <=> [Dihydrolipoyllysine-residue (2-methylpropanoyl)transferase] S-(3-methylbutanoyl)dihydrolipoyllysine + CO2 (R01702)
- (S)-3-Methyl-2-oxopentanoic acid + Enzyme N6-(lipoyl)lysine <=> [Dihydrolipoyllysine-residue (2-methylpropanoyl)transferase] S-(2-methylbutanoyl)dihydrolipoyllysine + CO2 (R04225)
- 3-Methyl-2-oxobutanoic acid + Thiamin diphosphate <=> 2-Methyl-1-hydroxypropyl-ThPP + CO2 (R07599)
- 2-Methyl-1-hydroxypropyl-ThPP + Enzyme N6-(lipoyl)lysine <=> [Dihydrolipoyllysine-residue (2-methylpropanoyl)transferase] S-(2-methylpropanoyl)dihydrolipoyllysine + Thiamin diphosphate (R07600)
- 4-Methyl-2-oxopentanoate + Thiamin diphosphate <=> 3-Methyl-1-hydroxybutyl-ThPP + CO2 (R07601)
- 3-Methyl-1-hydroxybutyl-ThPP + Enzyme N6-(lipoyl)lysine <=> [Dihydrolipoyllysine-residue (2-methylpropanoyl)transferase] S-(3-methylbutanoyl)dihydrolipoyllysine + Thiamin diphosphate (R07602)
- (S)-3-Methyl-2-oxopentanoic acid + Thiamin diphosphate <=> 2-Methyl-1-hydroxybutyl-ThPP + CO2 (R07603)
- 2-Methyl-1-hydroxybutyl-ThPP + Enzyme N6-(lipoyl)lysine <=> [Dihydrolipoyllysine-residue (2-methylpropanoyl)transferase] S-(2-methylbutanoyl)dihydrolipoyllysine + Thiamin diphosphate (R07604)
- 2-Oxobutanoate + Thiamin diphosphate <=> 2-(alpha-Hydroxypropyl)thiamine diphosphate + CO2 (R10996)
- 2-(alpha-Hydroxypropyl)thiamine diphosphate + Enzyme N6-(lipoyl)lysine <=> Enzyme N6-(S-propyldihydrolipoyl)lysine + Thiamin diphosphate (R10997)
- 3-Methyl-2-oxobutanoic acid + Enzyme N6-(lipoyl)lysine <=> [Dihydrolipoyllysine-residue (2-methylpropanoyl)transferase] S-(2-methylpropanoyl)dihydrolipoyllysine + CO2 (R01701)

Substrates
- 3-methyl-2-oxobutanoate; [dihydrolipoyllysine-residue (2-methylpropanoyl)transferase] lipoyllysine

Products
- [dihydrolipoyllysine-residue (2-methylpropanoyl)transferase] S-(2-methylpropanoyl)dihydrolipoyllysine; CO2

Pathways
- Valine, leucine and isoleucine degradation (map00280)
- Propanoate metabolism (map00640)
- Lipoic acid metabolism (map00785)
- Metabolic pathways (map01100)
- Biosynthesis of secondary metabolites (map01110)

Comment
- Contains thiamine diphosphate. It acts not only on 3-methyl-2-oxobutanaoate, but also on 4-methyl-2-oxopentanoate and (S)-3-methyl-2-oxopentanoate, so that it acts on the 2-oxo acids that derive from the action of transaminases on valine, leucine and isoleucine. It is a component of the multienzyme 3-methyl-2-oxobutanoate dehydrogenase complex in which multiple copies of it are bound to a core of molecules of EC 2.3.1.168, dihydrolipoyllysine-residue (2-methylpropanoyl)transferase, which also binds multiple copies of EC 1.8.1.4, dihydrolipoyl dehydrogenase. It does not act on free lipoamide or lipoyllysine, but only on the lipoyllysine residue in EC 2.3.1.168.

Orthologs
- 2-oxoisovalerate dehydrogenase E1 component (bkdA, K11381)
- 2-oxoisovalerate dehydrogenase E1 component subunit beta (BCKDHB, bkdA2, K00167): human BCKDHB; Arabidopsis BCDH_BETA1, DIN4
- 2-oxoisovalerate dehydrogenase E1 component subunit alpha (BCKDHA, bkdA1, K00166): human BCKDHA; Arabidopsis AT1G21400, AT5G09300, AT5G34780

History
- EC 1.2.4.4 created 1972 (EC 1.2.4.3 created 1972, incorporated 1978), modified 2003

References
- Bowden JA and Connelly JL. Branched chain alpha-keto acid metabolism. II. Evidence for the common identity of alpha-ketoisocaproic acid and alpha-keto-beta-methyl-valeric acid dehydrogenases. J Biol Chem 243:3526-31 (1968) PMID:5656388
- Connelly JL et al. Branched chain alpha-keto acid metabolism. I. Isolation, purification, and partial characterization of bovine liver alpha-ketoisocaproic:alpha-keto-beta-methylvaleric acid dehydrogenase. J Biol Chem 243:1198-203 (1968) PMID:5689906
- Danner DJ et al. Purification and characterization of branched chain alpha-ketoacid dehydrogenase from bovine liver mitochondria. J Biol Chem 254:5522-6 (1979) PMID:447664
- Pettit FH et al. Purification and characterization of branched chain alpha-keto acid dehydrogenase complex of bovine kidney. Proc Natl Acad Sci U S A 75:4881-5 (1978) PMID:283398
- Perham RN. Swinging arms and swinging domains in multifunctional enzymes: catalytic machines for multistep reactions. Annu Rev Biochem 69:961-1004 (2000) PMID:10966480
